A biochemical reaction

Equation
D-Glyceraldehyde 3-phosphate + D-Ribulose 5-phosphate + L-Glutamine <=> Pyridoxal phosphate + L-Glutamate + Orthophosphate + 3 H2O

Compounds
* H2O (C00001, H2O)
* Orthophosphate (C00009, H3PO4)
* Pyridoxal phosphate (C00018, C8H10NO6P)
* L-Glutamate (C00025, C5H9NO4)
* L-Glutamine (C00064, C5H10N2O3)
* D-Glyceraldehyde 3-phosphate (C00118, C3H7O6P)
* D-Ribulose 5-phosphate (C00199, C5H11O8P)

Substrate-product pairs
* L-Glutamate / L-Glutamine (RC00010)
* Pyridoxal phosphate / D-Glyceraldehyde 3-phosphate (RC01783)
* Pyridoxal phosphate / D-Ribulose 5-phosphate (RC03043)

The reaction described above: D-ribulose 5-phosphate,D-glyceraldehyde 3-phosphate pyridoxal 5'-phosphate-lyase
KEGG reaction R07456

Enzymes
* pyridoxal 5'-phosphate synthase (glutamine hydrolysing) (EC 4.3.3.6)

Orthologs
* pyridoxal 5'-phosphate synthase pdxS subunit (pdxS, pdx1, K06215): budding yeast SNZ3, SNZ1, SNZ2; Arabidopsis PDX1.1, PDX1.2, RSR4
* pyridoxal 5'-phosphate synthase pdxT subunit (pdxT, pdx2, K08681): budding yeast SNO3, SNO1, SNO2; Arabidopsis PDX2

Comment
* pridoxal 5-phosphate synthase
